SynGO synapse annotation of Praf2
GO-CAM causal activity model. Organism: Mus musculus.
Rationale: Fig. 9: "PRAF2 is expressed in post and presynaptic terminals of the VTA." "Labeling was also observed in postsynaptic contacts. In postsynaptic dendrites the labeling was found in mitochondria and tubulo-vesicular elements. PRAF2 immunoperoxidase staining is present in axodendritic (F) and axo-somatic (G) contacts at the postsynaptic level." "Both asymmetric (Fig. 9A, B, D, F, G) and symmetric (Fig. 9C, E) synapses were stained, suggesting that PRAF2 is expressed in excitatory and inhibitory synapses.". Experimental description: Anatomical and ultrastructural study of PRAF2 expression in the mouse central nervous system (Title of the paper) PRAF2 antibody (ARP American Research Products, Massachusetts, USA, JM4/PRAF2, #L166), an affinity-purified rabbit polyclonal antiserum raised against amino acid residues 165-178 of PRAF2 (p.4171)
Gene products: Praf2

Annotated activities:
1. activity of Praf2 [electron microscopy, immunodetection assay: PMID 26645984]
   occurs in: postsynapse (part of GABA-ergic synapse (part of ventral tegmental area)) [PMID 26645984]

2. activity of Praf2 [electron microscopy, immunodetection assay: PMID 26645984]
   occurs in: postsynapse (part of glutamatergic synapse (part of ventral tegmental area)) [PMID 26645984]